Postulated mechanism of PDGF-C-mediated liver fibrosis and tumor in Smad3-dependent and -independent signaling pathways
Novel insight into a platelet-derived growth factor-C/Smad3 axis in liver fibrosis. Focus on “Role of Smad3 in platelet-derived growth factor-C-induced liver fibrosis”. Wonhyo Seo, et al. Am J Physiol Cell Physiol. 2016 Mar 15;310(6):C434-C435. PMC4796284, F1

Postulated mechanism of PDGF-C-mediated liver fibrosis and tumor in Smad3-dependent and -independent signaling pathways. In response to liver injury, PDGF-C is produced by various types of cells including hepatic stellate cells (HSCs). PDGF-C binds to PDGF receptors, named PDGFR-αα and -αβ, in HSCs. PDGFR-αα signals increase expression of PDGFR-α, PDGFR-β, transforming growth factor (TGF)-β1, and cellular retinol binding protein 1 (CRBP1) in Smad3-independent pathway. In contrast, heterodimerized receptor PDGFR-αβ may activate Smad3 signaling with TGF-β receptor type II (TGF-βRII), leading to increased expression of α-smooth muscle actin (α-SMA), connective tissue growth factor (CTGF), type I collagen-α (COL1A), and proliferation of HSCs. Altogether, Smad3-dependent and -independent pathways in HSCs induce liver fibrosis or drive progression of liver fibrosis into hepatocellular carcinoma. Solid lines are clarified but dot lines remain to be addressed.

Possible Homo sapiens genes, matched automatically to the figure's text: PDGFRA, SMAD3, PDGFRB
